Glycolysis in Yarrowia lipolytica (strain CLIB 122 / E 150) (Yeast) (Candida lipolytica)

Class: Carbohydrate degradation

Sub-pathway: D-glyceraldehyde 3-phosphate and glycerone phosphate from D-glucose
Step 3 of 4: ATP-dependent 6-phosphofructokinase, gene PFK1 (YALI0D16357g), UniProt P59680, EC 2.7.1.11
  beta-D-fructose 6-phosphate + ATP = beta-D-fructose 1,6-bisphosphate + ADP + H(+) [RHEA:16109]
  Cofactors: Mg(2+)
  Regulation: Allosterically activated by ADP, AMP, or fructose 2,6-bisphosphate, and allosterically inhibited by ATP or citrate.
  Location: Cytoplasm
  Evidence for the pathway: by sequence model

Sub-pathway: D-glyceraldehyde 3-phosphate from glycerone phosphate
Step 1 of 1: Triosephosphate isomerase, gene TPI1 (YALI0F05214g), UniProt Q6C2T9, EC 5.3.1.1
  D-glyceraldehyde 3-phosphate = dihydroxyacetone phosphate [RHEA:18585]

Sub-pathway: pyruvate from D-glyceraldehyde 3-phosphate
Step 1 of 5: Glyceraldehyde-3-phosphate dehydrogenase, gene GPD (YALI0C06369g), UniProt Q6CCU7, EC 1.2.1.12
  D-glyceraldehyde 3-phosphate + phosphate + NAD(+) = (2R)-3-phospho-glyceroyl phosphate + NADH + H(+) [RHEA:10300]
  Location: Cytoplasm
Step 2 of 5: Phosphoglycerate kinase, gene PGK1 (YALI0D12400g), UniProt P29407, EC 2.7.2.3
  (2R)-3-phosphoglycerate + ATP = (2R)-3-phospho-glyceroyl phosphate + ADP [RHEA:14801]
  Cofactors: Mg(2+)
  Location: Cytoplasm. Mitochondrion
  Evidence for the pathway: by similarity
Step 4 of 5: Enolase, gene ENO (YALI0F16819g), UniProt Q6C1F3, EC 4.2.1.11
  (2R)-2-phosphoglycerate = phosphoenolpyruvate + H2O [RHEA:10164]
  Cofactors: Mg(2+)
  Location: Cytoplasm
Step 5 of 5: Pyruvate kinase, gene PYK1 (YALI0F09185g), UniProt P30614, EC 2.7.1.40
  pyruvate + ATP = phosphoenolpyruvate + ADP + H(+) [RHEA:18157]
  Cofactors: Mg(2+), K(+)
